MNXR193201: reaction in the MetaNetX namespace

Reaction: H(+) (MNXM1) + ADP (MNXM40333) + L-glycero-L-galacto-octuluronate-1-phosphate (MNXM748337) = ATP (MNXM3) + L-glycero-L-galacto-octuluronate (MNXM748336)
Mass and charge balanced.
Compounds:
- H(+) (MNXM1; mnx:PROTON), H, charge 1, SMILES [H+]
- ADP (MNXM40333; chebi:456216), C10H12N5O10P2, charge -3, SMILES NC1=NC=NC2=C1N=CN2[C@@H]1O[C@H](COP(=O)([O-])OP(=O)([O-])[O-])[C@@H](O)[C@H]1O
- L-glycero-L-galacto-octuluronate-1-phosphate (MNXM748337; chebi:146211), C8H12O12P, charge -3, SMILES O=C(COP(=O)([O-])[O-])[C@@H](O)[C@H](O)[C@H](O)[C@@H](O)[C@@H](O)C(=O)[O-]
- ATP (MNXM3; chebi:30616), C10H12N5O13P3, charge -4, SMILES NC1=NC=NC2=C1N=CN2[C@@H]1O[C@H](COP(=O)([O-])OP(=O)([O-])OP(=O)([O-])[O-])[C@@H](O)[C@H]1O
- L-glycero-L-galacto-octuluronate (MNXM748336; chebi:146210), C8H13O9, charge -1, SMILES O=C(CO)[C@@H](O)[C@H](O)[C@H](O)[C@@H](O)[C@@H](O)C(=O)[O-]
EC numbers: 2.7.2

The same reaction in each source database:
- MetaCyc RXN-21533: L-glycero-L-galacto-octuluronate + ATP => L-glycero-L-galacto-octuluronate-1-phosphate + ADP + H+
- Rhea 64040: L-glycero-L-galacto-octuluronate + ATP = L-glycero-L-galacto-octuluronate-1-phosphate + ADP + H(+)
